Organism: Homo sapiens

Regulation collected from pathway and interaction resources:
1. FOXP3 (Forkhead box protein P3) regulates transcription of [this gene product] [HTRIdb; PMID 20554955]

Intercellular roles and location: intracellular, transmembrane, transmembrane predicted

Target: PPP1R3F
Identifier: Q6ZSY5
Protein name: Protein phosphatase 1 regulatory subunit 3F